A mathematical model (Homo sapiens)

Compartments: compartment (size 1) CL:0000000

Species
- BMAL1: initial 1; UniProt O00327 BMAL1
- ROR: initial 1; NCIT:C29881
- REV: initial 110; UniProt P20393 NR1D1
- DBP: initial 1; UniProt Q10586 DBP
- E4BP4: initial 80; PR:000011176
- CRY: initial 1; PR:000050151
- PER: initial 25; PR:000012548
- PERCRY: initial 0; PR:000012548; PR:000050151

Reactions
1. v4.1: (nothing) => BMAL1
   rate = compartment * Constant_flux__irreversible(R_box)
   GO:0006412
2. v4.2: BMAL1 => (nothing)
   modifier: PERCRY (raises the rate)
   rate = compartment * Function_for_v4_2(gamma_bp, BMAL1, PERCRY)
   GO:0051168
3. v5.1: (nothing) => ROR
   rate = compartment * Constant_flux__irreversible(E_box)
   GO:0006412
4. v5.2: (nothing) => ROR
   rate = compartment * Constant_flux__irreversible(R_box)
   GO:0006412
5. v5.3 (degradation): ROR => (nothing)
   rate = compartment * gamma_ror * ROR
6. v8.1 (translation): (nothing) => E4BP4 + CRY
   rate = compartment * Function_for_v8_1(R_box)
7. v6.1 (translation): (nothing) => REV
   rate = compartment * Function_for_v8_1(E_box)
8. v6.2 (translation): (nothing) => REV
   rate = compartment * Constant_flux__irreversible(D_box)
9. v6.3 (degradation): REV => (nothing)
   rate = compartment * gamma_rev * REV
10. v7.1 (translation): (nothing) => DBP
   rate = compartment * Constant_flux__irreversible(E_box)
11. v7.2 (degradation): DBP => (nothing)
   rate = compartment * gamma_db * DBP
12. v8.2 (degradation): E4BP4 => (nothing)
   rate = compartment * gamma_E4 * E4BP4
13. v9.1 (translation): (nothing) => CRY
   rate = compartment * Constant_flux__irreversible(E_box)
14. v9.3 (protein complex formation): PER + CRY => PERCRY
   rate = compartment * gamma_pc * PER * CRY
15. v9.4 (dissociation): PERCRY => PER + CRY
   rate = compartment * gamma_cp * PERCRY
16. v9.5 (degradation): CRY => (nothing)
   rate = compartment * gamma_c * CRY
17. v10.1 (translation): (nothing) => PER
   rate = compartment * Constant_flux__irreversible(E_box)
18. v10.2 (translation): (nothing) => PER
   rate = compartment * Constant_flux__irreversible(D_box)
19. v10.5 (degradation): PER => (nothing)
   rate = compartment * gamma_p * PER
20. v11.3: PERCRY => (nothing)
   modifier: BMAL1 (raises the rate)
   rate = compartment * Function_for_v11_3(gamma_bp, BMAL1, PERCRY)
   GO:0051168

Rules and equations
- D_box = ModelValue_6 * DBP / (DBP + k_D) * ModelValue_8 / (ModelValue_8 + E4BP4)
- E_box = ModelValue_3 * BMAL1 / (BMAL1 + ModelValue_4 + ModelValue_5 * BMAL1 * CRY)
- R_box = ModelValue_0 * ROR / (ROR + ModelValue_1) * ModelValue_2^2 / (ModelValue_2^2 + REV^2)

Functions
- Constant_flux__irreversible(v) = v
- Function_for_v11_3(gamma_bp, BMAL1, PERCRY) = gamma_bp * BMAL1 * PERCRY
- Function_for_v4_2(gamma_b_p, BMAL1, PERCRY) = gamma_b_p * BMAL1 * PERCRY
- Function_for_v8_1(R_box) = 2 * R_box

Parameters
V_R = 44.4; k_R = 3.54; k_R_r = 80.1; V_E = 30.3; k_E = 214; k_E_r = 1.24; V_D = 202; k_D = 5.32; k_D_r = 94.7; gamma_ror = 2.55; gamma_rev = 0.241; gamma_p = 0.844
gamma_c = 2.34; gamma_db = 0.156; gamma_E4 = 0.295; gamma_pc = 0.191; gamma_cp = 0.141; gamma_bp = 2.58; ModelValue_6 (Initial for V_D) = 202; ModelValue_3 (Initial for V_E) = 30.3; ModelValue_0 (Initial for V_R) = 44.4; ModelValue_8 (Initial for k_D_r) = 94.7; ModelValue_4 (Initial for k_E) = 214; ModelValue_5 (Initial for k_E_r) = 1.24
ModelValue_1 (Initial for k_R) = 3.54; ModelValue_2 (Initial for k_R_r) = 80.1

Initial assignments
- ModelValue_6 = V_D
- ModelValue_3 = V_E
- ModelValue_0 = V_R
- ModelValue_8 = k_D_r
- ModelValue_4 = k_E
- ModelValue_5 = k_E_r
- ModelValue_1 = k_R
- ModelValue_2 = k_R_r

This is Almeida2019 - Transcription-based circadian mechanism controls the duration of molecular clock states in response to signaling inputs (BioModels BIOMD0000000839).

Organism: Homo sapiens
Publication: PMID 31539528
Annotated as: GO:0007623

This is a transcriptional-based mathematical model centered on linear combinations of the clock controlled elements (CCEs): E-box, R-box and D-box, used to identify the essential interactions needed to generate phase opposition between the activating CLOCK:BMAL1 and the repressing PER:CRY complexes.